Organism: Plasmodium falciparum 3D7
Source: Malaria Parasite Metabolic Pathways (MPMP)

Proteins in the map:
- Aldehyde reductase: PF3D7_1364600 (aldehyde reductase, putative)
- Aldehyde reductase: PF3D7_1409100 (aldo-keto reductase, putative)
- Hydroxyacylglutathione hydrolase: PF3D7_0406400 (cytosolic glyoxalase II)
- Hydroxyacylglutathione hydrolase: PF3D7_1205700 (targeted glyoxalase II)
- Lactoylglutathione lyase: PF3D7_1113700 (glyoxalase I)
- Lactoylglutathione lyase GLIPI: PF3D7_0604700 (glyoxalase I-like protein gilp)
- Methylglyoxal reductas: PF3D7_1364600 (aldehyde reductase, putative)
- Triose phosphate isomerase: PF3D7_0318800 (triosephosphate isomerase, putative)
- Triose phosphate isomerase: PF3D7_1439900 (triosephosphate isomerase)

The pathway described above is: Glyoxalase metabolism

Category: Biochemistry > Carbohydrates
